Organism: Natrialba magadii ATCC 43099
Source: RegPrecise 3
Regulator type: Transcription factor
Size: 8 genes in 5 operons
Method: comparative genomics reconstruction; positions are relative to the first gene's start codon

Regulated operons:
- btuC-btuD. Site: AAAGCAATCATGCTTGCACA at -22 (score 5). Genes: btuC (Nmag_3606): Vitamin B12 ABC transporter, permease component BtuC; btuD (Nmag_3607): Vitamin B12 ABC transporter, ATPase component BtuD.
- nrdR-nrdA1-nrdB1. Site: AACACAAGTGAATTTTCACT at -136 (score 4). Genes: nrdR (Nmag_2658): Ribonucleotide reductase transcriptional regulator NrdR; nrdA1 (Nmag_2657): Ribonucleotide reductase of class Ia (aerobic), alpha subunit (EC 1.17.4.1); nrdB1 (Nmag_2656): Ribonucleotide reductase of class Ia (aerobic), beta subunit (EC 1.17.4.1).
- btuF. Site: AATGCAACTCTGATTGCAAT at -58 (score 4.9). Genes: btuF (Nmag_1837): Vitamin B12 ABC transporter, B12-binding component BtuF.
- btuF. Site: TGTGCAAGCATGATTGCTTT at -58 (score 5). Genes: btuF (Nmag_3605): Vitamin B12 ABC transporter, B12-binding component BtuF.
- cbiA. Site: AGTTCAAGTACAGTTGTGTG at -115 (score 4.4). Genes: cbiA (Nmag_3175): Cobyrinic acid A,C-diamide synthase.

Regulon: CblR regulon
Biological process: Cobalamin biosynthesis
Regulog: CblR - Halobacteriales
